Constitutive Signaling by NOTCH1 HD+PEST Domain Mutants

Organism: Homo sapiens
Source: Reactome R-HSA-2894862

Parent pathway: Signaling by NOTCH1 HD+PEST Domain Mutants in Cancer

When found in cis, HD and PEST domain mutations act synergistically, increasing NOTCH1 transcriptional activity up to ~40-fold, compared with up to ~10-fold and up to ~2-fold increase with HD mutations alone and PEST domain mutations alone, respectively (Weng et al. 2004). HD domain mutations enable spontaneous, ligand-independent, proteolytic release of the NICD1 fragment, although mutants remain responsive to ligand binding (Malecki et al. 2006), while PEST domain mutations prolong NICD1 half-life and transcriptional activity through interference with FBXW7 (FBW7)-mediated ubiquitination and degradation (Thompson et al. 2007, O'Neil et al. 2007). NOTCH1 HD+PEST domain mutants annotated here are NOTCH1 L1600P;P2514Rfs*4, NOTCH1 L1600P;Q2440*, NOTCH1 L1600P;Q2395* and NOTCH1 L1574P;P2474Afs*4.
References, PMID: 15472075, 16738328, 17646409, 17646408

Steps, following the curated links (steps without a link are placed after those that make their inputs):

Step 1: Ubiquitination of DLL/JAG ligands upon binding to NOTCH1 HD+PEST domain mutants
Ubiquitination of DLL/JAG ligands upon binding to NOTCH1 HD+PEST domain mutants has not been investigated but is assumed to occur based on the behavior of the wild-type NOTCH1 (Lai et al. 2001, Itoh et al. 2003, Koo et al. 2005, Lai et al. 2005, Le Borgne et al. 2005, Pistouli et al. 2005, Song et al. 2006, Koo et al. 2007, Koutelou et al. 2008).
Reaction: ubiquitin [cytosol] + DLL/JAG:NOTCH1 HD+PEST Domain Mutants [plasma membrane] => Ub-DLL/JAG:NOTCH1 HD+PEST Domain Mutants [plasma membrane]
Enzyme or catalyst: MIB/NEURL [cytosol], ubiquitin-protein transferase activity (EC 6.3.2.19)
Where:
  ubiquitin = any of RPS27A(1-76), UBA52(1-76), UBB(1-76), UBB(77-152), UBB(153-228), UBC(1-76), UBC(77-152), UBC(153-228), UBC(229-304), UBC(305-380), UBC(381-456), UBC(457-532), UBC(533-608), UBC(609-684)
  DLL/JAG:NOTCH1 HD+PEST Domain Mutants = any of DLL1:NOTCH1 HD+PEST Domain Mutants, DLL4:NOTCH1 HD+PEST Domain Mutants, JAG1:NOTCH1 HD+PEST Domain Mutants, JAG2:NOTCH1 HD+PEST Domain Mutants
  DLL1:NOTCH1 HD+PEST Domain Mutants = complex of NOTCH1 HD+PEST Domain Mutants, DLL1
  NOTCH1 HD+PEST Domain Mutants = any of NOTCH1 L1574P;P2474Afs*4, NOTCH1 L1600P;P2514Rfs*4, NOTCH1 L1600P;Q2440*, NOTCH1 L1600P;Q2395*
  NOTCH1 L1574P;P2474Afs*4 = complex of NOTCH1 L1574P Extracellular Fragment, NOTCH1 P2474Afs*4 Transmembrane Fragment
  NOTCH1 L1574P Extracellular Fragment: with O-fucosyl-L-threonine at 73, O-fucosyl-L-threonine at 116, O-fucosyl-L-threonine at 194, O-fucosyl-L-threonine at 232, O-fucosyl-L-threonine at 311, O-fucosyl-L-threonine at 349, O-fucosyl-L-threonine at 466, O-fucosyl-L-threonine at 617, O-fucosyl-L-threonine at 692, O-fucosyl-L-threonine at 767, O-fucosyl-L-threonine at 805, O-fucosyl-L-serine at 883, O-fucosyl-L-serine at 921, O-fucosyl-L-threonine at 997, O-fucosyl-L-threonine at 1035, O-fucosyl-L-threonine at 1159, O-fucosyl-L-threonine at 1197, O-fucosyl-L-threonine at 1243, O-fucosyl-L-threonine at 1321, O-fucosyl-L-threonine at 1362, O-fucosyl-L-threonine at 1402, O-glucosyl-L-serine at 65, O-glucosyl-L-serine at 146, O-glucosyl-L-serine at 378, O-glucosyl-L-serine at 458, O-glucosyl-L-serine at 496, O-glucosyl-L-serine at 534, O-glucosyl-L-serine at 609, O-glucosyl-L-serine at 647, O-glucosyl-L-serine at 722, O-glucosyl-L-serine at 759, O-glucosyl-L-serine at 797, O-glucosyl-L-serine at 951, O-glucosyl-L-serine at 1027, O-glucosyl-L-serine at 1065, O-glucosyl-L-serine at 1189, O-glucosyl-L-serine at 1273
  NOTCH1 P2474Afs*4 Transmembrane Fragment: with Replacement of residues 2474 to 2476 by AHP
  NOTCH1 L1600P;P2514Rfs*4 = complex of NOTCH1 L1600P Extracellular Fragment, NOTCH1 P2514Rfs*4 Transmembrane Fragment
  NOTCH1 L1600P Extracellular Fragment: with O-fucosyl-L-threonine at 73, O-fucosyl-L-threonine at 116, O-fucosyl-L-threonine at 194, O-fucosyl-L-threonine at 232, O-fucosyl-L-threonine at 311, O-fucosyl-L-threonine at 349, O-fucosyl-L-threonine at 466, O-fucosyl-L-threonine at 617, O-fucosyl-L-threonine at 692, O-fucosyl-L-threonine at 767, O-fucosyl-L-threonine at 805, O-fucosyl-L-serine at 883, O-fucosyl-L-serine at 921, O-fucosyl-L-threonine at 997, O-fucosyl-L-threonine at 1035, O-fucosyl-L-threonine at 1159, O-fucosyl-L-threonine at 1197, O-fucosyl-L-threonine at 1243, O-fucosyl-L-threonine at 1321, O-fucosyl-L-threonine at 1362, O-fucosyl-L-threonine at 1402, O-glucosyl-L-serine at 65, O-glucosyl-L-serine at 146, O-glucosyl-L-serine at 378, O-glucosyl-L-serine at 458, O-glucosyl-L-serine at 496, O-glucosyl-L-serine at 534, O-glucosyl-L-serine at 609, O-glucosyl-L-serine at 647, O-glucosyl-L-serine at 722, O-glucosyl-L-serine at 759, O-glucosyl-L-serine at 797, O-glucosyl-L-serine at 951, O-glucosyl-L-serine at 1027, O-glucosyl-L-serine at 1065, O-glucosyl-L-serine at 1189, O-glucosyl-L-serine at 1273
  NOTCH1 P2514Rfs*4 Transmembrane Fragment: with Replacement of residues 2514 to 2516 by RVP
  NOTCH1 L1600P;Q2440* = complex of NOTCH1 L1600P Extracellular Fragment, NOTCH1 Q2440* Transmembrane Fragment
  NOTCH1 L1600P;Q2395* = complex of NOTCH1 L1600P Extracellular Fragment, NOTCH1 Q2395* Transmembrane Fragment
  DLL4:NOTCH1 HD+PEST Domain Mutants = complex of NOTCH1 HD+PEST Domain Mutants, DLL4
  JAG1:NOTCH1 HD+PEST Domain Mutants = complex of NOTCH1 HD+PEST Domain Mutants, JAG1
  JAG2:NOTCH1 HD+PEST Domain Mutants = complex of NOTCH1 HD+PEST Domain Mutants, JAG2
  Ub-DLL/JAG:NOTCH1 HD+PEST Domain Mutants = complex of ubiquitin, DLL/JAG:NOTCH1 HD+PEST Domain Mutants
  MIB/NEURL = any of MIB1, MIB2, NEURL (NEURL1), NEURL1B
References, PMID: 18043734, 11740940, 12530964, 18077452, 17003037, 15760269, 15829515, 16093323, 15824097
Next: step 2

Step 2: NOTCH1 HD+PEST domain mutants are cleaved by ADAM10/17 irrespective of ligand binding
NOTCH1 HD domain mutants are cleaved at S2 and S3 sites to produce NEXT1 and NICD1 fragments, respectively, in the absence of DLL/JAG ligand binding, although they are responsive to DLL/JAG ligands. NOTCH1 mutants containing in cis mutations in the HD and PEST domains are expected to be constitutively cleaved at the S2 site by ADAM10/17, like NOTCH1 HD domain mutants (Malecki et al. 2006), resulting in release of NEXT1 PEST domain mutant fragments.
Reaction: NOTCH1 HD+PEST Domain Mutants/Ub-DLL/JAG:NOTCH1 HD+PEST Domain Mutants [plasma membrane] => NOTCH1 HD+PEST Domain Mutant Fragments/Ub-DLL/JAG:NOTCH1 HD+PEST Domain Mutant Fragments [extracellular region] + NEXT1 PEST domain mutants [plasma membrane]
Enzyme or catalyst: ADAM10/17:Zn2+ [plasma membrane], metallopeptidase activity
Where:
  NOTCH1 HD+PEST Domain Mutants/Ub-DLL/JAG:NOTCH1 HD+PEST Domain Mutants = any of NOTCH1 HD+PEST Domain Mutants, Ub-DLL/JAG:NOTCH1 HD+PEST Domain Mutants
  NOTCH1 HD+PEST Domain Mutant Fragments/Ub-DLL/JAG:NOTCH1 HD+PEST Domain Mutant Fragments = any of NOTCH1 HD+PEST Domain Mutant Fragments, Ub-DLL/JAG:NOTCH1 HD+PEST Domain Mutant Fragments
  NOTCH1 HD+PEST Domain Mutant Fragments = any of NOTCH1 L1600P fragment, NOTCH1 L1574P fragment
  NOTCH1 L1600P fragment = complex of NOTCH1 L1600P Extracellular Fragment, NOTCH1(1665-1720)
  NOTCH1 L1574P fragment = complex of NOTCH1 L1574P Extracellular Fragment, NOTCH1(1665-1720)
  Ub-DLL/JAG:NOTCH1 HD+PEST Domain Mutant Fragments = complex of DLL/JAG:NOTCH1 HD+PEST Domain Mutant Fragments, ubiquitin
  DLL/JAG:NOTCH1 HD+PEST Domain Mutant Fragments = any of DLL1:NOTCH1 HD+PEST Domain Mutant Fragments, DLL4:NOTCH1 HD+PEST Domain Mutant Fragments, JAG1:NOTCH1 HD+PEST Domain Mutant Fragments, JAG2:NOTCH1 HD+PEST Domain Mutant Fragments
  DLL1:NOTCH1 HD+PEST Domain Mutant Fragments = complex of NOTCH1 HD+PEST Domain Mutant Fragments, DLL1
  DLL4:NOTCH1 HD+PEST Domain Mutant Fragments = complex of NOTCH1 HD+PEST Domain Mutant Fragments, DLL4
  JAG1:NOTCH1 HD+PEST Domain Mutant Fragments = complex of NOTCH1 HD+PEST Domain Mutant Fragments, JAG1
  JAG2:NOTCH1 HD+PEST Domain Mutant Fragments = complex of NOTCH1 HD+PEST Domain Mutant Fragments, JAG2
  NEXT1 PEST domain mutants = any of NEXT1 P2514Rfs*4 (NOTCH1), NEXT1 Q2395* (NOTCH1), NEXT1 Q2440* (NOTCH1), NEXT1 P2474Afs*4 (NOTCH1)
  NEXT1 P2514Rfs*4 (NOTCH1): with Replacement of residues 2514 to 2516 by RVP
  NEXT1 P2474Afs*4 (NOTCH1): with Replacement of residues 2474 to 2476 by AHP
  ADAM10/17:Zn2+ = complex of ADAM10/17, Zn2+
  ADAM10/17 = any of ADAM10, ADAM17(215-824)
References, PMID: 16738328
Next: step 3

Step 3: NEXT1 PEST domain mutants are cleaved to produce NICD1 PEST domain mutants
NEXT1 PEST domain mutant fragments are expected to be cleaved by the gamma-secretase complex at the S3 site in a similar manner to wild-type NEXT1 (Schroeter et al. 1998, De Strooper et al. 1999, Huppert et al. 2000, Fortini 2002, Rustighi et al. 2009).
Reaction: NEXT1 PEST domain mutants [plasma membrane] => NOTCH1(1721-1753) [plasma membrane] + NICD1 PEST Domain Mutants [cytosol]
Enzyme or catalyst: gamma-secretase complex [plasma membrane], aspartic-type endopeptidase activity (active unit: PSEN) (EC 3.4.23.-)
Where:
  NICD1 PEST Domain Mutants = any of NICD1 P2514Rfs*4 (NOTCH1), NICD1 Q2395* (NOTCH1), NICD1 Q2440* (NOTCH1) {L-glutamine 2440 mutated}, NICD1 P2474Afs*4 (NOTCH1)
  NICD1 P2514Rfs*4 (NOTCH1): with Replacement of residues 2514 to 2516 by RVP
  NICD1 P2474Afs*4 (NOTCH1): with Replacement of residues 2474 to 2476 by AHP
  gamma-secretase complex = complex of NCSTN, APH-1, PSEN, PSENEN
  APH-1 = any of APH1B, APH1A
  PSEN = any of PSEN2, PS1
  PSEN2 = complex of PSEN2(298-448), PSEN2(1-297)
  PS1 = complex of PSEN1(299-467), PSEN1(1-298)
References, PMID: 10206645, 12209127, 9620803, 10879540, 19151708
Next: step 4

Step 4: NICD1 PEST domain mutants translocate from cytosol to nucleus
Cytosolic NICD1 PEST domain mutants are expected to translocate to the nucleus in an identical manner to wild-type NICD1.
Reaction: NICD1 PEST Domain Mutants [cytosol] => NICD1 PEST Domain Mutants [nucleoplasm]
References, PMID: 9604939, 9651681
Next: step 5

Step 5: NICD1 PEST domain mutants displace co-repressor complex from RBPJ (CSL)
In the nucleus, NICD1 PEST domain mutants are expected to displace the NCOR co-repressor and form a complex with RBPJ and SNW1, like wild-type NICD1 (Oka et al. 1995, Kao et al. 1998, Zhou et al. 2000, Perissi et al. 2004, Perissi et al. 2008).
Reaction: CSL NCOR corepressor complex + NICD1 PEST Domain Mutants => NCOR:HDAC:TBL1 + NICD1 PEST domain mutants:RBPJ:SNW1
Compartment: nucleoplasm
Where:
  CSL NCOR corepressor complex = complex of SNW1, TBL1, RBPJ, HDAC, NCOR1, NCOR2
  TBL1 = any of TBL1X, TBL1XR1
  HDAC = any of HDAC1, HDAC10, HDAC3, HDAC5, HDAC7, HDAC9, HDAC11, HDAC2, HDAC4, HDAC6, HDAC8
  NCOR1, NCOR2 = any of NCOR1, NCOR2
  NCOR:HDAC:TBL1 = complex of TBL1, HDAC, NCOR1, NCOR2
  NICD1 PEST domain mutants:RBPJ:SNW1 = complex of SNW1, RBPJ, NICD1 PEST Domain Mutants
References, PMID: 18374649, 7588063, 14980219, 10713164, 9694793
Next: step 6

Step 6: NICD1 PEST domain mutants in complex with RBPJ (CSL) bind MAML
NICD1 PEST domain mutants in complex with RBPJ and SNW1 are expected, similar to the wild-type NICD1:RBPJ:SNW1 complex, to recruit MAML and histone acetylatransferases to form the NOTCH1 PEST domain mutants coactivator complex (Fryer et al. 2002, Wallberg et al. 2002, Nam et al. 2006).
Reaction: MAML + CREBBP + EP300 + NICD1 PEST domain mutants:RBPJ:SNW1 + PCAF => NOTCH1 PEST Domain Mutants Coactivator Complex
Compartment: nucleoplasm
Where:
  MAML = any of MAML1, MAML2, MAML3, MAMLD1
  PCAF = any of KAT2B, KAT2A
  NOTCH1 PEST Domain Mutants Coactivator Complex = complex of MAML, CREBBP, EP300, NICD1 PEST domain mutants:RBPJ:SNW1, PCAF
References, PMID: 16530044, 12391150, 12050117
Next: step 12, step 16, step 10, step 7, step 14

Step 7: NOTCH1 PEST domain mutants coactivator complex binds CDK8:CCNC
MAML is expected to recruit CDK8 to NICD1 PEST domain mutants like it recruits CDK8 to wild-type NICD1 (Fryer et al. 2004).
Reaction: CDK8:CCNC + NOTCH1 PEST Domain Mutants Coactivator Complex => NOTCH1 PEST Domain Mutants Coactivator Complex:CDK8:CCNC
Compartment: nucleoplasm
Where:
  CDK8:CCNC = complex of CDK8, CCNC
  NOTCH1 PEST Domain Mutants Coactivator Complex:CDK8:CCNC = complex of CDK8:CCNC, NOTCH1 PEST Domain Mutants Coactivator Complex
References, PMID: 15546612
Next: step 8

Step 8: CDK8 phosphorylates NICD1 PEST domain mutants
While CDK8 can probably phosphorylate the TAD domain of NICD1 PEST domain mutants, it cannot phosphorylate the PEST domain of these mutants as it is partially or completely truncated (Fryer et al. 2004).
Reaction: NOTCH1 PEST Domain Mutants Coactivator Complex:CDK8:CCNC + ATP => ADP + CDK8:CCNC + MAML + CREBBP + p-NICD1 PEST domain mutants + EP300 + RBPJ:SNW1 + PCAF
Compartment: nucleoplasm
Enzyme or catalyst: NOTCH1 PEST Domain Mutants Coactivator Complex:CDK8:CCNC, cyclin-dependent protein serine/threonine kinase activity (EC 2.7.11.22)
Where:
  p-NICD1 PEST domain mutants = any of p-NICD1 P2514Rfs*4 (NOTCH1), p-NICD1 Q2395* (NOTCH1), p-NICD1 Q2440* (NOTCH1), p-NICD1 P2474Afs*4 (NOTCH1)
  p-NICD1 P2514Rfs*4 (NOTCH1): with Replacement of residues 2514 to 2516 by RVP, O-phospho-L-serine
  p-NICD1 Q2395* (NOTCH1): with O-phospho-L-serine
  p-NICD1 Q2440* (NOTCH1): with O-phospho-L-serine
  p-NICD1 P2474Afs*4 (NOTCH1): with O-phospho-L-serine, Replacement of residues 2474 to 2476 by AHP
  RBPJ:SNW1 = complex of SNW1, RBPJ
References, PMID: 15546612
Next: step 9

Step 9: p-NICD1 PEST domain mutants do not bind FBXW7
As binding of WD40 repeats of FBXW7 requires conserved phosphodegron in the PEST domain of NICD1, especially phosphorylation of threonine residue T2511 and serine residue S2513, FBXW7 cannot bind NICD1 PEST domain mutants which lack the conserved phosphodegron due to truncation of the PEST domain, or are not phosphorylated on conserved threonine and serine residues due to point mutations. Inability to bind FBXW7 and undergo FBXW7-mediated ubiquitination and degradation prolongs the half-life of NICD1 PEST domain mutants and results in persistent NOTCH1 signaling (O'Neil et al. 2007, Thompson et al. 2007).
Failed reaction: it does not take place, and no products form. Normal inputs: FBXW7:SKP1:CUL1:RBX1 + p-NICD1 PEST domain mutants
Compartment: nucleoplasm
Where:
  FBXW7:SKP1:CUL1:RBX1 = complex of FBXW7alpha/gamma, Skp1, CUL1, RBX1
  FBXW7alpha/gamma = any of FBXW7, FBXW7-4
References, PMID: 17646409, 17646408

Step 10: NOTCH1 PEST domain mutants bind promoters of HEY genes
NICD1 PEST domain mutant coactivator complexes are expected to bind promoters of HEY genes (HEY1, HEY2 and HEYL) in a similar manner to the wild-type NOTCH1 Coactivator Complex (Maier and Gessler 2000, Arnett et al. 2010).
Reaction: HEY Genes + NOTCH1 PEST Domain Mutants Coactivator Complex => NOTCH1 PEST Domain Mutants Coactivator Complex:HEY Genes
Compartment: nucleoplasm
Where:
  HEY Genes = any of HEY1 gene, HEY2 gene, HEYL Gene
  NOTCH1 PEST Domain Mutants Coactivator Complex:HEY Genes = complex of HEY Genes, NOTCH1 PEST Domain Mutants Coactivator Complex
References, PMID: 10964718, 20972443
Next: step 11

Step 11: NOTCH1 PEST domain mutants stimulate HEY transcription
NICD1 PEST domain mutants are expected to stimulate transcription of HEY genes (HEY1, HEY2 and HEYL) in a similar manner to wild-type NICD1 (Fischer et al. 2004, Leimeister et al. 2000, Maier et al. 2000, Arnett et al. 2010).
Reaction: HEY Genes => HEY
Compartment: nucleoplasm
Activated by: NOTCH1 PEST Domain Mutants Coactivator Complex:HEY Genes
Where:
  HEY = any of HEY1, HEY2, HEYL
References, PMID: 10964718, 20972443, 15107403, 11044625

Step 12: NOTCH1 PEST domain mutants bind HES1 promoter
NICD1 PEST domain mutants-containing coactivator complexes are expected to bind HES1 promoter in a similar manner to the wild-type NOTCH1 Coactivator Complex (Jarriault et al. 1995).
Reaction: NOTCH1 PEST Domain Mutants Coactivator Complex + HES1 gene => NOTCH1 PEST Domain Mutants Coactivator Complex:HES1 Gene
Compartment: nucleoplasm
Where:
  NOTCH1 PEST Domain Mutants Coactivator Complex:HES1 Gene = complex of NOTCH1 PEST Domain Mutants Coactivator Complex, HES1 gene
References, PMID: 7566092
Next: step 13

Step 13: NOTCH1 PEST domain mutants stimulate HES1 transcription
NICD1 PEST domain mutants are expected to stimulate HES1 transcription in a similar manner to wild-type NICD1 (Jarriault et al. 1995).
Reaction: HES1 gene => HES1
Compartment: nucleoplasm
Activated by: NOTCH1 PEST Domain Mutants Coactivator Complex:HES1 Gene (active unit: NOTCH1 PEST Domain Mutants Coactivator Complex)
References, PMID: 7566092

Step 14: NOTCH1 PEST domain mutants bind HES5 promoter
NICD1 PEST domain mutants coactivator complexes are expected to bind HES5 promoter in a similar manner to the wild-type NOTCH1 Coactivator Complex (Arnett et al. 2010).
Reaction: HES5 gene + NOTCH1 PEST Domain Mutants Coactivator Complex => NOTCH1 PEST Domain Mutants Coactivator Complex:HES5 Gene
Compartment: nucleoplasm
Where:
  NOTCH1 PEST Domain Mutants Coactivator Complex:HES5 Gene = complex of HES5 gene, NOTCH1 PEST Domain Mutants Coactivator Complex
References, PMID: 20972443

Step 15: NOTCH1 PEST domain mutants stimulate HES5 transcription
NICD1 PEST domain mutants are expected to stimulate HES5 transcription in a similar manner to wild-type NICD1 (Arnett et al. 2010).
Reaction: HES5 gene => HES5
Compartment: nucleoplasm
Activated by: NOTCH1 PEST Domain Mutants Coactivator Complex:HES5 Gene (active unit: NOTCH1 PEST Domain Mutants Coactivator Complex)
References, PMID: 20972443

Step 16: NOTCH1 PEST domain mutants bind MYC promoter
NICD1 PEST domain mutant coactivator complexes are expected to bind MYC promoter in a similar manner to the wild-type NOTCH1 Coactivator Complex (Palomero et al. 2006).
Reaction: MYC gene + NOTCH1 PEST Domain Mutants Coactivator Complex => NOTCH1 PEST Domain Mutants Coactivator Complex:MYC Gene
Compartment: nucleoplasm
Where:
  NOTCH1 PEST Domain Mutants Coactivator Complex:MYC Gene = complex of MYC gene, NOTCH1 PEST Domain Mutants Coactivator Complex
References, PMID: 17114293
Next: step 17

Step 17: NOTCH1 PEST domain mutants stimulate MYC transcription
NICD1 PEST domain mutants are expected to stimulate MYC transcription in a similar manner to wild-type NICD1 (Palomero et al. 2006).
Reaction: MYC gene => MYC
Compartment: nucleoplasm
Activated by: NOTCH1 PEST Domain Mutants Coactivator Complex:MYC Gene (active unit: NOTCH1 PEST Domain Mutants Coactivator Complex)
References, PMID: 17114293

Step 18: NOTCH1 HD+PEST domain mutants bind JAG1
It has not been directly shown that JAG1 binds to and activates NOTCH1 HD (heterodimerization) domain mutants, but NOTCH1 HD mutants and in cis HD and PEST domain NOTCH1 mutants are expected to respond to JAG1 like NOTCH1 HD domain mutants respond to DLL1 (Malecki et al. 2006).
Reaction: NOTCH1 HD+PEST Domain Mutants + JAG1 => JAG1:NOTCH1 HD+PEST Domain Mutants
Compartment: plasma membrane
References, PMID: 16738328

Step 19: NOTCH1 HD+PEST domain mutants bind JAG2
It has not been directly demonstrated that JAG2 binds to and activates NOTCH1 HD (heterodimerization) domain mutants, but NOTCH1 HD domain mutants and in cis HD and PEST domain mutants of NOTCH1 are expected to respond to JAG2 like NOTCH1 HD domain mutants response to DLL1 (Malecki et al. 2006).
Reaction: NOTCH1 HD+PEST Domain Mutants + JAG2 => JAG2:NOTCH1 HD+PEST Domain Mutants
Compartment: plasma membrane
References, PMID: 16738328

Step 20: NOTCH1 HD+PEST domain mutants bind DLL1
NOTCH1 in cis HD and PEST domain mutants are expected to bind DLL1 ligand, just like NOTCH1 HD mutants alone (Malecki et al. 2006).
Reaction: NOTCH1 HD+PEST Domain Mutants + DLL1 => DLL1:NOTCH1 HD+PEST Domain Mutants
Compartment: plasma membrane
References, PMID: 16738328

Step 21: NOTCH1 HD+PEST domain mutants bind DLL4
It has not been directly demonstrated that DLL4 binds to and activates NOTCH1 HD (heterodimerization) domain mutants, but NOTCH1 HD domain mutants and in cis HD and PEST domain mutants of NOTCH1 are expected to respond to DLL4 like NOTCH1 HD domain mutants respond to DLL1 (Malecki et al. 2006).
Reaction: NOTCH1 HD+PEST Domain Mutants + DLL4 => DLL4:NOTCH1 HD+PEST Domain Mutants
Compartment: plasma membrane
References, PMID: 16738328

Genes (58): ADAM10, ADAM17, APH1A, APH1B, CCNC, CDK8, CREBBP, CUL1, DLL1, DLL4, EP300, FBXW7, HDAC1, HDAC10, HDAC11, HDAC2, HDAC3, HDAC4, HDAC5, HDAC6, HDAC7, HDAC8, HDAC9, HES1, HES5, HEY1, HEY2, HEYL, JAG1, JAG2, KAT2A, KAT2B, MAML1, MAML2, MAML3, MAMLD1, MIB1, MIB2, MYC, NCOR1, NCOR2, NCSTN, NEURL1, NEURL1B, NOTCH1, PSEN1, PSEN2, PSENEN, RBPJ, RBX1, RPS27A, SKP1, SNW1, TBL1X, TBL1XR1, UBA52, UBB, UBC